# dihydroneopterin triphosphate pyrophosphohydrolase (Dihydroneopterin triphosphate pyrophosphatase, nudB, UniProt P0AFC0)

Organism: Escherichia coli K-12
Cofactors: Magnesium
EC: 3.6.1.-

## Function
Involved in dATP pyrophosphohydrolase activity. Catalyzes the hydrolysis of dihydroneopterin triphosphate to dihydroneopterin monophosphate and pyrophosphate. Required for efficient folate biosynthesis. Can also hydrolyze nucleoside triphosphates with a preference for dATP.

## Reactions catalysed
7,8-dihydroneopterin 3'-triphosphate + Water => Pyrophosphate + Hydrogen Ion + 7,8-dihydroneopterin 3'-phosphate